Organism: Saccharomyces cerevisiae S288C

Components:
- APL1 (AP-2 complex subunit beta, UniProt P27351)
- APL3 (AP-2 complex subunit alpha, UniProt P38065)
- APS2 (AP-2 complex subunit sigma, UniProt Q00381)
- APM4 (AP-2 complex subunit mu, UniProt Q99186)

Evidence: biological system reconstruction evidence based on inference from background scientific knowledge used in manual assertion (ECO:0005547)

Complex: Adapter complex AP-2
Complex Portal accession: CPX-534
Also called: AP-2R complex

Probably acts in a clathrin-independent protein sorting pathway. Found at the plasma membrane.

Properties: By similarity to AP-1 (CPX-532), consists of a core complex with two appendages projecting from the large (L) subunits via flexible linkers which bind a variety of regulatory proteins which may contribute to substrate specificity.

Gene Ontology: intracellular protein transport (GO:0006886); AP-2 adaptor complex (GO:0030122)